# abcc
Organism: Homo sapiens
Source: HGNC, functional category of intercellular communication
Parent category: transporter

Members (12):
- ABCC1, ABCC10, ABCC11, ABCC12, ABCC2, ABCC3, ABCC4, ABCC5, ABCC6, ABCC8, ABCC9, CFTR